Activation of SMO

Organism: Drosophila melanogaster
Source: Reactome R-DME-216217

Spatzle (SPZ) dimer binding leads to Toll (TL) receptor homodimerisation and activation.
References, PMID: 14556242

Parent pathway: N-HH ligand bound to PTC receptor complex
Child pathways:
- Phosphorylation of SMO

Steps in order:

1. Phosphorylated SMO changes conformation and is activated
Reaction: Phospho (9 sites) SMO:COS:CI:FU => Phospho (9 sites) Act SMO:COS:CI:FU
Compartment: plasma membrane
The Smoothened (SMO) large terminal cytoplasmic domain changes conformation in response to phosphorylation and becomes active. The localisation of SMO and its partners shifts from internal vesicles towards the plasma membrane. SMO stability increases results in the SMO:COS:FU:CI complexes at the plasma membrane becoming more abundant.
Activation of SMO leads to reduced association of the Ser/Thr protein kinases: Protein kinase A (PKA-C1), Shaggy (SGG), Casein kinase 1 alpha (CKIalpha), and Casein kinase I epsilon (DCO) with Costal2 (COS). This leads to a reduced phosphorylation of Cubitus Interruptus (CI) and inhibition of CI proteolysis and processing. This increases full-length CI protein levels.
Where:
  Phospho (9 sites) SMO:COS:CI:FU = complex of COS:CI:FU, Phospho (9 sites) SMO
  COS:CI:FU = complex of FU, COS, CI
  Phospho (9 sites) SMO: with O-phospho-L-serine at 667, O-phospho-L-serine at 687, O-phospho-L-serine at 740, O-phospho-L-serine at 670, O-phospho-L-serine at 673, O-phospho-L-serine at 690, O-phospho-L-serine at 693, O-phospho-L-serine at 743, O-phospho-L-serine at 746
  Phospho (9 sites) Act SMO:COS:CI:FU = complex of COS:CI:FU, Phospho (9 sites) SMO
References, PMID: 10966113, 17925225, 17960137, 15616566, 15691767
Follows, from another pathway: Phosphorylation of SMO by CKIalpha (in Phosphorylation of SMO)
Leads to: step 2

2. Autophosphorylated FU phosphorylates COS
Reaction: 3 ATP [cytosol] + Phospho (9 sites) Act SMO:COS:CI:FU [plasma membrane] => Phospho (9 sites) Act SMO:Phospho (2 sites) COS:CI:Phospho FU [plasma membrane] + 3 ADP [cytosol]
Catalyst: FU [cytosol], protein serine/threonine kinase activity (EC 2.7.11.-)
The Ser/Thr protein kinase, Fused (FU), is capable of autophosphorylation and is proposed to be activated by phosphorylation on at least Thr158 and probably on other residues too. Costal2 (COS), bound to the phosphorylated transmembrane receptor Smoothened (SMO), is itself phosphorylated by FU at Ser572 and Ser931. Both FU and COS promote phosphorylation of SMO and its accumulation at the plasma membrane resulting in a positive feedback loop.
Where:
  Phospho (9 sites) Act SMO:Phospho (2 sites) COS:CI:Phospho FU = complex of Phospho (2 sites) COS:CI:Phospho FU, Phospho (9 sites) SMO
  Phospho (2 sites) COS:CI:Phospho FU = complex of Phospho FU, CI, Phospho (2 sites) COS
  Phospho FU: with O-phospho-L-threonine at 158
  Phospho (2 sites) COS: with O-phospho-L-serine at 572, O-phospho-L-serine at 931
References, PMID: 17881487, 14636583, 18211840, 11934882, 17960137, 14523402, 11495917, 17671093
Leads on, in another pathway, to: Dissociation of CI from COS (in Activation of CI)

Genes (sub-pathways included) (22): Apc, Apc2, Axn, CkIIalpha, CkIIbeta, CkIalpha, Dsor1, Pp2A-29B, Raf, arm, ave, ci, cnk, cos, dco, fu, ksr, mts, par-1, sgg, smo, tws